Curated chemical-gene interactions, Comparative Toxicogenomics Database
Organism: Rattus norvegicus

Effects on cell and tissue processes:
- [bisphenol A affects cholesterol homeostasis] which results in increased abundance of the compound, in Serum (PMID 33315269, 34505250)
- [Carbon Tetrachloride affects cholesterol homeostasis] which results in increased abundance of the compound, in Serum (PMID 27185181)
- Carnitine inhibits the reaction [[[Dietary Fats co-treated with Fructose] results in decreased cholesterol homeostasis] which results in increased abundance of the compound], in Blood (PMID 30256492)
- [Chlorpyrifos results in decreased cholesterol homeostasis] which results in increased abundance of the compound, in Serum (PMID 32685429)
- corilagin inhibits the reaction [[Streptozocin results in decreased cholesterol homeostasis] which results in increased abundance of the compound], in Serum (PMID 30582900)
- [[Dietary Fats co-treated with Ethanol] results in decreased cholesterol homeostasis] which results in increased abundance of the compound, in Serum (PMID 30372842)
- [[Dietary Fats co-treated with Fructose] results in decreased cholesterol homeostasis] which results in increased abundance of the compound, in Blood (PMID 30256492)
- [Dietary Fats results in decreased cholesterol homeostasis] which results in increased abundance of the compound, in Serum (PMID 30372842, 30643537, 32450208)
- esculetin inhibits the reaction [[Carbon Tetrachloride affects cholesterol homeostasis] which results in increased abundance of the compound], in Serum (PMID 27185181)
- [Ethanol results in decreased cholesterol homeostasis] which results in decreased abundance of the compound, in Fetus, Serum (PMID 31226463)
- [Ethanol results in decreased cholesterol homeostasis] which results in decreased abundance of the compound, in Fetal Blood (PMID 31075344)
- [Ethanol results in decreased cholesterol homeostasis] which results in increased abundance of the compound, in Serum (PMID 30372842, 31075344, 31226463)
- Fatty Acids, Omega-3 inhibits the reaction [[[Dietary Fats co-treated with Fructose] results in decreased cholesterol homeostasis] which results in increased abundance of the compound], in Blood (PMID 30256492)
- fenugreek seed meal inhibits the reaction [[Thiamethoxam results in decreased cholesterol homeostasis] which results in increased abundance of the compound], in Plasma (PMID 30520268)
- Glyburide inhibits the reaction [[Streptozocin results in decreased cholesterol homeostasis] which results in increased abundance of the compound], in Serum (PMID 30582900)
- Grape Seed Proanthocyanidins inhibits the reaction [[bisphenol A affects cholesterol homeostasis] which results in increased abundance of the compound], in Serum (PMID 34505250)
- [imidacloprid results in decreased cholesterol homeostasis] which results in increased abundance of the compound, in Serum (PMID 32685429)
- [lead acetate results in decreased cholesterol homeostasis] which results in increased abundance of the compound, in Plasma (PMID 30251767)
- Melatonin inhibits the reaction [[[Dietary Fats co-treated with Ethanol] results in decreased cholesterol homeostasis] which results in increased abundance of the compound], in Serum (PMID 30372842)
- Metformin inhibits the reaction [[[Dietary Fats co-treated with Fructose] results in decreased cholesterol homeostasis] which results in increased abundance of the compound], in Blood (PMID 30256492)
- [Nicotine affects cholesterol homeostasis] which affects the abundance of the compound, in Serum (PMID 31972234)
- Nigella sativa oil inhibits the reaction [[bisphenol A affects cholesterol homeostasis] which results in increased abundance of the compound], in Serum (PMID 33315269)
- Orlistat inhibits the reaction [[Dietary Fats results in decreased cholesterol homeostasis] which results in increased abundance of the compound], in Serum (PMID 32450208)
- Plant Extracts inhibits the reaction [[Dietary Fats results in decreased cholesterol homeostasis] which results in increased abundance of the compound], in Serum (PMID 30643537)
- Plant Oils inhibits the reaction [[lead acetate results in decreased cholesterol homeostasis] which results in increased abundance of the compound], in Plasma (PMID 30251767)
- Polysaccharides inhibits the reaction [[Thiamethoxam results in decreased cholesterol homeostasis] which results in increased abundance of the compound], in Plasma (PMID 30520268)
- scoparone inhibits the reaction [[Carbon Tetrachloride affects cholesterol homeostasis] which results in increased abundance of the compound], in Serum (PMID 27185181)
- [Streptozocin results in decreased cholesterol homeostasis] which results in increased abundance of the compound, in Serum (PMID 30582900)
- [Thiamethoxam results in decreased cholesterol homeostasis] which results in increased abundance of the compound, in Plasma (PMID 30520268)
- thymoquinone inhibits the reaction [[bisphenol A affects cholesterol homeostasis] which results in increased abundance of the compound], in Serum (PMID 33315269)
- [triphenyl phosphate results in decreased cholesterol homeostasis] which results in increased abundance of the compound, in Serum (PMID 30589522)
- 4-(2-methylthiophenyl)-N-(1,2,3,4-tetrahydronaphthalen-1-yl)-1-piperazinehexanamide inhibits the reaction [Dietary Fats promotes the reaction [[Isoproterenol affects cholesterol metabolic process] which results in increased abundance of the compound]], in Serum (PMID 32329363)
- 4-(2-methylthiophenyl)-N-(1,2,3,4-tetrahydronaphthalen-1-yl)-1-piperazinehexanamide inhibits the reaction [Isoproterenol promotes the reaction [[Dietary Fats affects cholesterol metabolic process] which results in increased abundance of the compound]], in Serum (PMID 32329363)
- 7-hydroxycoumarin inhibits the reaction [[Streptozocin affects cholesterol metabolic process] which results in increased abundance of the compound], in Serum (PMID 36650709)
- [Acetaminophen affects cholesterol metabolic process] which results in increased abundance of the compound, in Serum (PMID 32909844)
- [Acrylamide affects cholesterol metabolic process] which results in increased abundance of the compound, in Serum (PMID 29658313)
- ADM protein inhibits the reaction [[Letrozole affects cholesterol metabolic process] which results in increased abundance of the compound], in Serum (PMID 33491863)
- [Amiodarone affects cholesterol metabolic process] which results in increased abundance of the compound, in Serum (PMID 22291062)
- [[Amiodarone co-treated with polyene phosphatidylcholine] affects cholesterol metabolic process] which results in increased abundance of the compound, in Plasma (PMID 27197836)
- angelicae sinensis extract inhibits the reaction [[Dietary Fats affects cholesterol metabolic process] which results in increased abundance of the compound], in Liver (PMID 36989710)
- Arbutin inhibits the reaction [[Isoproterenol affects cholesterol metabolic process] which results in increased abundance of the compound], in Plasma (PMID 32757845)
- argan oil inhibits the reaction [[Dietary Fats affects cholesterol metabolic process] which results in increased abundance of the compound], in Serum (PMID 25694362)
- argan oil inhibits the reaction [[Hydrogen Peroxide affects cholesterol metabolic process] which results in increased abundance of the compound], in Blood (PMID 29463041)
- Atorvastatin inhibits the reaction [Dietary Fats promotes the reaction [[Isoproterenol affects cholesterol metabolic process] which results in increased abundance of the compound]], in Serum (PMID 32329363)
- Atorvastatin inhibits the reaction [Isoproterenol promotes the reaction [[Dietary Fats affects cholesterol metabolic process] which results in increased abundance of the compound]], in Serum (PMID 32329363)
- [Atrazine affects cholesterol metabolic process] which results in increased abundance of the compound, in Serum (PMID 34600026)
- [bisphenol A affects cholesterol metabolic process] which results in decreased abundance of the compound, in Serum (PMID 33985639)
- [bisphenol A affects cholesterol metabolic process] which results in increased abundance of the compound, in Plasma (PMID 34067838)
- [bisphenol A affects cholesterol metabolic process] which results in increased abundance of the compound, in Serum (PMID 31551937, 31661889)
- [bisphenol A affects cholesterol metabolic process] which results in increased abundance of the compound, in Liver (PMID 36597173)
- [[Cadmium Chloride co-treated with Cadmium] affects cholesterol metabolic process] which results in increased abundance of the compound, in Serum (PMID 36718047)
- [[Cadmium Chloride results in increased abundance of Cadmium] which affects cholesterol metabolic process] which results in increased abundance of the compound, in Serum (PMID 33280922)
- [Cholesterol, Dietary affects cholesterol metabolic process] which results in increased abundance of the compound, in Serum (PMID 33524448, 35654319, 35734936)
- Coconut Oil inhibits the reaction [[Ozone affects cholesterol metabolic process] which results in increased abundance of the compound], in Serum (PMID 33217375)
- crocin inhibits the reaction [[[Streptozocin co-treated with Dietary Fats] affects cholesterol metabolic process] which results in increased abundance of the compound], in Blood (PMID 33021114)
- crocin promotes the reaction [Quercetin inhibits the reaction [[[Streptozocin co-treated with Dietary Fats] affects cholesterol metabolic process] which results in increased abundance of the compound]], in Blood (PMID 33021114)
- Curcumin inhibits the reaction [[Tartrazine affects cholesterol metabolic process] which results in increased abundance of the compound], in Serum (PMID 28239801)
- cyanidin-3-O-beta-glucopyranoside inhibits the reaction [[bisphenol A affects cholesterol metabolic process] which results in increased abundance of the compound], in Liver (PMID 36597173)
- dendropanoxide inhibits the reaction [[[Cadmium Chloride co-treated with Cadmium] affects cholesterol metabolic process] which results in increased abundance of the compound], in Serum (PMID 36718047)
- diaoxinxuekang inhibits the reaction [[Dietary Fats affects cholesterol metabolic process] which results in increased abundance of the compound], in Serum (PMID 37648050)
- [Dietary Fats affects cholesterol metabolic process] which results in increased abundance of the compound, in Serum (PMID 25694362, 32329363, 33383043)
- [Dietary Fats affects cholesterol metabolic process] which results in increased abundance of the compound, in Plasma (PMID 34224971, 39828067)
- [Dietary Fats affects cholesterol metabolic process] which results in increased abundance of the compound, in Liver (PMID 36989710)
- [[Dietary Fats co-treated with Diethylhexyl Phthalate] affects cholesterol metabolic process] which results in increased abundance of the compound, in Serum (PMID 33166671)
- [[Dietary Fats co-treated with Streptozocin] affects cholesterol metabolic process] which results in increased abundance of the compound, in Serum (PMID 36169646)
- [[Dietary Fats co-treated with Sucrose] affects cholesterol metabolic process] which results in increased abundance of the compound, in Serum (PMID 39746502)
- Dietary Fats promotes the reaction [[Isoproterenol affects cholesterol metabolic process] which results in increased abundance of the compound], in Serum (PMID 32329363)
- Dietary Fats promotes the reaction [[Permethrin affects cholesterol metabolic process] which results in increased abundance of the compound], in Plasma (PMID 34224971)
- [Diethylhexyl Phthalate affects cholesterol metabolic process] which results in increased abundance of the compound, in Serum (PMID 27827939)
- [diethyl phosphate affects cholesterol metabolic process] which results in decreased abundance of the compound, in Serum (PMID 31835022)
- Diosgenin inhibits the reaction [[Dietary Fats affects cholesterol metabolic process] which results in increased abundance of the compound], in Serum (PMID 33383043, 39536891)
- Diosgenin inhibits the reaction [[Streptozocin affects cholesterol metabolic process] which results in increased abundance of the compound], in Plasma (PMID 35305976)
- [[Dronedarone co-treated with polyene phosphatidylcholine] affects cholesterol metabolic process] which results in decreased abundance of the compound, in Plasma (PMID 27197836)
- epigallocatechin gallate analog inhibits the reaction [[Dietary Fats affects cholesterol metabolic process] which results in increased abundance of the compound], in Serum (PMID 39577827)
- [Ethanol affects cholesterol metabolic process] which results in decreased abundance of the compound, in Fetus, Serum (PMID 32535229)
- [Ethanol affects cholesterol metabolic process] which results in increased abundance of the compound, in Serum (PMID 32535229, 33645892)
- Fatty Acids, Omega-3 inhibits the reaction [[Acetaminophen affects cholesterol metabolic process] which results in increased abundance of the compound], in Serum (PMID 32909844)
- [Fenitrothion affects cholesterol metabolic process] which results in increased abundance of the compound, in Serum (PMID 34968465)
- Fish Oils inhibits the reaction [[Ozone affects cholesterol metabolic process] which results in increased abundance of the compound], in Serum (PMID 33217375)
- [Fructose affects cholesterol metabolic process] which results in increased abundance of the compound, in Serum (PMID 31661889, 33118400)
- [[Fructose co-treated with bisphenol A] affects cholesterol metabolic process] which results in increased abundance of the compound, in Serum (PMID 31661889)
- [hexafluoron affects cholesterol metabolic process] which results in increased abundance of the compound, in Serum (PMID 34993831)
- [Hydrogen Peroxide affects cholesterol metabolic process] which results in increased abundance of the compound, in Blood (PMID 29463041)
- icariin inhibits the reaction [[Dietary Fats affects cholesterol metabolic process] which results in increased abundance of the compound], in Serum (PMID 37888945)
- [imidacloprid affects cholesterol metabolic process] which results in increased abundance of the compound, in Serum (PMID 34993831)
- [Isoproterenol affects cholesterol metabolic process] which results in increased abundance of the compound, in Plasma (PMID 32757845, 33242989)
- [Isoproterenol affects cholesterol metabolic process] which results in increased abundance of the compound, in Serum (PMID 32329363)
- Isoproterenol promotes the reaction [[Dietary Fats affects cholesterol metabolic process] which results in increased abundance of the compound], in Serum (PMID 32329363)
- [Letrozole affects cholesterol metabolic process] which results in increased abundance of the compound, in Serum (PMID 33491863)
- Lovastatin inhibits the reaction [[Cholesterol, Dietary affects cholesterol metabolic process] which results in increased abundance of the compound], in Serum (PMID 35734936)
- [Malathion affects cholesterol metabolic process] which results in increased abundance of the compound, in Plasma (PMID 36370973)
- mangiferin inhibits the reaction [[Streptozocin affects cholesterol metabolic process] which results in increased abundance of the compound], in Plasma (PMID 37044004)
- Metformin inhibits the reaction [[[Streptozocin co-treated with Dietary Fats] affects cholesterol metabolic process] which results in increased abundance of the compound], in Blood (PMID 33021114)
- nerolidol inhibits the reaction [[[Dietary Fats co-treated with Streptozocin] affects cholesterol metabolic process] which results in increased abundance of the compound], in Serum (PMID 36169646)
- oligochitosan analog inhibits the reaction [[Dietary Fats affects cholesterol metabolic process] which results in increased abundance of the compound], in Serum (PMID 39577827)
- [Olive Oil affects cholesterol metabolic process] which results in decreased abundance of the compound, in Serum (PMID 33217375)
- [Ozone affects cholesterol metabolic process] which results in increased abundance of the compound, in Serum (PMID 33217375)
- [[Ozone co-treated with Cholesterol, Dietary] affects cholesterol metabolic process] which results in increased abundance of the compound, in Serum (PMID 33524448)
- Ozone inhibits the reaction [[Olive Oil affects cholesterol metabolic process] which results in decreased abundance of the compound], in Serum (PMID 33217375)
- [perfluorooctane sulfonic acid affects cholesterol metabolic process] which results in decreased abundance of the compound, in Serum (PMID 39894534)
- [Permethrin affects cholesterol metabolic process] which results in increased abundance of the compound, in Plasma (PMID 34224971)
- Permethrin promotes the reaction [[Dietary Fats affects cholesterol metabolic process] which results in increased abundance of the compound], in Plasma (PMID 34224971)
- Phosphocreatine inhibits the reaction [[Dietary Fats affects cholesterol metabolic process] which results in increased abundance of the compound], in Serum (PMID 37648050)
- Pioglitazone inhibits the reaction [[Streptozocin affects cholesterol metabolic process] which results in increased abundance of the compound], in Plasma (PMID 37044004)
- Quercetin inhibits the reaction [[[Streptozocin co-treated with Dietary Fats] affects cholesterol metabolic process] which results in increased abundance of the compound], in Blood (PMID 33021114)
- Resveratrol analog inhibits the reaction [[bisphenol A affects cholesterol metabolic process] which results in increased abundance of the compound], in Plasma (PMID 34067838)
- Resveratrol inhibits the reaction [[Fenitrothion affects cholesterol metabolic process] which results in increased abundance of the compound], in Serum (PMID 34968465)
- SB 269970 inhibits the reaction [4-(2-methylthiophenyl)-N-(1,2,3,4-tetrahydronaphthalen-1-yl)-1-piperazinehexanamide inhibits the reaction [Dietary Fats promotes the reaction [[Isoproterenol affects cholesterol metabolic process] which results in increased abundance of the compound]]], in Serum (PMID 32329363)
- SB 269970 inhibits the reaction [4-(2-methylthiophenyl)-N-(1,2,3,4-tetrahydronaphthalen-1-yl)-1-piperazinehexanamide inhibits the reaction [Isoproterenol promotes the reaction [[Dietary Fats affects cholesterol metabolic process] which results in increased abundance of the compound]]], in Serum (PMID 32329363)
- SB 269970 inhibits the reaction [Dietary Fats promotes the reaction [[Isoproterenol affects cholesterol metabolic process] which results in increased abundance of the compound]], in Serum (PMID 32329363)
- SB 269970 inhibits the reaction [Isoproterenol promotes the reaction [[Dietary Fats affects cholesterol metabolic process] which results in increased abundance of the compound]], in Serum (PMID 32329363)
- Silymarin inhibits the reaction [[Acetaminophen affects cholesterol metabolic process] which results in increased abundance of the compound], in Serum (PMID 32909844)
- Silymarin inhibits the reaction [[[Cadmium Chloride co-treated with Cadmium] affects cholesterol metabolic process] which results in increased abundance of the compound], in Serum (PMID 36718047)
- Simvastatin inhibits the reaction [[Dietary Fats affects cholesterol metabolic process] which results in increased abundance of the compound], in Serum (PMID 39536891)
- [[sodium arsenite results in increased abundance of Arsenic] which affects cholesterol metabolic process] which results in increased abundance of the compound, in Heart (PMID 37906532)
- [Streptozocin affects cholesterol metabolic process] which results in increased abundance of the compound, in Serum (PMID 36627075, 36650709)
- [Streptozocin affects cholesterol metabolic process] which results in increased abundance of the compound, in Plasma (PMID 35305976, 37044004)
- [[Streptozocin co-treated with Dietary Fats] affects cholesterol metabolic process] which results in increased abundance of the compound, in Serum (PMID 37054934)
- [[Streptozocin co-treated with Dietary Fats] affects cholesterol metabolic process] which results in increased abundance of the compound, in Blood (PMID 33021114)
- sulforaphane inhibits the reaction [[[sodium arsenite results in increased abundance of Arsenic] which affects cholesterol metabolic process] which results in increased abundance of the compound], in Heart (PMID 37906532)
- [Tartrazine affects cholesterol metabolic process] which results in increased abundance of the compound, in Serum (PMID 28239801)
- TNF protein affects the reaction [[Fructose affects cholesterol metabolic process] which results in increased abundance of the compound], in Serum (PMID 33118400)
- Tramadol promotes the reaction [[Ethanol affects cholesterol metabolic process] which results in increased abundance of the compound], in Serum (PMID 33645892)
- Tribulus extract inhibits the reaction [[Streptozocin affects cholesterol metabolic process] which results in increased abundance of the compound], in Serum (PMID 36627075)
- withaferin A inhibits the reaction [[Cholesterol, Dietary affects cholesterol metabolic process] which results in increased abundance of the compound], in Serum (PMID 35734936)
- zingiberene inhibits the reaction [[Isoproterenol affects cholesterol metabolic process] which results in increased abundance of the compound], in Plasma (PMID 33242989)
- Atorvastatin inhibits the reaction [[Dietary Fats results in decreased lipid homeostasis] which results in increased abundance of the compound], in Plasma (PMID 26616219)
- [Dietary Fats results in decreased lipid homeostasis] which results in increased abundance of the compound, in Plasma (PMID 26616219)
- [[Cadmium Chloride results in increased abundance of Cadmium] which affects lipid metabolic process] which results in increased abundance of the compound, in Serum (PMID 38712533)
- Cadmium promotes the reaction [[Dietary Fats affects lipid metabolic process] which results in increased abundance of the compound], in Serum (PMID 39142430)
- [Dietary Fats affects lipid metabolic process] which results in increased abundance of the compound, in Serum (PMID 39142430)
- [[alisol A co-treated with alisol A 24-acetate co-treated with alisol B co-treated with alisol B 23-acetate co-treated with alisol C 23-acetate co-treated with alisol F co-treated with alisol F 24-acetate] results in increased negative regulation of cholesterol biosynthetic process] which results in decreased abundance of the compound, in Serum (PMID 33035272)
- [bisphenol A affects plasma lipoprotein particle assembly] which results in increased abundance of the compound, in Blood (PMID 30057697)
- [Sodium Selenite co-treated with alpha-Tocopherol] inhibits the reaction [[bisphenol A affects plasma lipoprotein particle assembly] which results in increased abundance of the compound], in Blood (PMID 30057697)
- [Carbon Tetrachloride affects regulation of cholesterol metabolic process] which results in increased abundance of the compound, in Serum (PMID 31918260)
- [[Dietary Fats co-treated with Fructose] affects regulation of cholesterol metabolic process] which results in increased abundance of the compound, in Serum (PMID 32547146)
- [Diethylhexyl Phthalate affects regulation of cholesterol metabolic process] which results in increased abundance of the compound, in Serum (PMID 34438493)
- [[Dust results in increased abundance of Organophosphorus Compounds] which affects regulation of cholesterol metabolic process] which results in increased secretion of the compound, in Serum (PMID 39658253)
- Glycyrrhizic Acid inhibits the reaction [[Carbon Tetrachloride affects regulation of cholesterol metabolic process] which results in increased abundance of the compound], in Serum (PMID 31918260)
- kukoamine B inhibits the reaction [[[Dietary Fats co-treated with Fructose] affects regulation of cholesterol metabolic process] which results in increased abundance of the compound], in Serum (PMID 32547146)
- [Quercetin affects regulation of cholesterol metabolic process] which results in increased abundance of the compound, in Serum (PMID 21250691)
- Silybin inhibits the reaction [[Carbon Tetrachloride affects regulation of cholesterol metabolic process] which results in increased abundance of the compound], in Serum (PMID 31918260)
- [chiglitazar affects regulation of lipid metabolic process] which affects the abundance of the compound, in Plasma (PMID 16751799)
- [Dietary Fats affects regulation of lipid metabolic process] which results in increased abundance of the compound, in Serum (PMID 33262480)
- [[Dietary Sucrose co-treated with lard] affects regulation of lipid metabolic process] which results in increased abundance of the compound, in Serum (PMID 32581811)
- nuciferine inhibits the reaction [[Dietary Fats affects regulation of lipid metabolic process] which results in increased abundance of the compound], in Serum (PMID 33262480)
- nuciferine inhibits the reaction [[[Dietary Sucrose co-treated with lard] affects regulation of lipid metabolic process] which results in increased abundance of the compound], in Serum (PMID 32581811)
- Simvastatin inhibits the reaction [[Dietary Fats affects regulation of lipid metabolic process] which results in increased abundance of the compound], in Serum (PMID 33262480)
- [Permethrin results in decreased regulation of plasma lipoprotein particle levels] which results in increased abundance of the compound, in Plasma (PMID 32911180)
- [Permethrin results in decreased regulation of plasma lipoprotein particle levels] which results in increased abundance of the compound, in Aorta (PMID 32911180)

Compound: Cholesterol, LDL (MeSH D008078)
